Regulated entity: Cadherins
Type: protein family
Organism: Homo sapiens
Identifier: SIGNOR-PF71
Members: CDH16, CDH1, CDH2, CDH3, CDH5, CDH4, CDH6, CDH8, CDH11, CDH12, CDH13, CDH15, CDH17, CDH18, CDH24, CDH19, CDH23, CDH20, CDH22, CDH9, CDH7, CDH10

Curated causal relations that act on it:
1. calcium(2+) (small molecule) up-regulates the activity of Cadherins (protein family) by chemical activation.
  Evidence (PMID 22535893; Homo sapiens): Cadherins are Ca(2+)-dependent cell-cell adhesion molecules that play critical roles in animal morphogenesis.